Complex: PDE6A-PDE6B-PDE6G(dimer) complex
Organism: Bos taurus
Source: CORUM 5.0

Subunits:
- PDE6A
- PDE6B
- PDE6G